RRP1: innate immunity interactions
Curated in InnateDB. Organism: Homo sapiens.

RNF2 interacts with RRP1 (physical association). anti bait coimmunoprecipitation, epithelial cell, prostate gland, PMID 24457600; affinity chromatography technology, PMID 24457600